Reaction: 2-oxoglutarate (MNXM1368744) + OA-6129 A (MNXM148382) + O2 (MNXM735438) = CO2 (MNXM13) + succinate (MNXM25) + OA-6129 B2 (MNXM65220)
Mass and charge balanced.
Compounds:
- 2-oxoglutarate (MNXM1368744; chebi:16810), C5H4O5, charge -2, SMILES O=C([O-])CCC(=O)C(=O)[O-]
- OA-6129 A (MNXM148382; chebi:144403), C20H31N3O7S, charge 0, SMILES CC[C@H]1C(=O)N2C(C(=O)O)=C(SCCNC(=O)CCNC(=O)[C@H](O)C(C)(C)CO)C[C@H]12
- O2 (MNXM735438; chebi:15379), O2, charge 0, SMILES O=O
- CO2 (MNXM13; chebi:16526), CO2, charge 0, SMILES O=C=O
- succinate (MNXM25; chebi:30031), C4H4O4, charge -2, SMILES O=C([O-])CCC(=O)[O-]
- OA-6129 B2 (MNXM65220; chebi:81041), C20H31N3O8S, charge 0, SMILES C[C@H](O)[C@H]1C(=O)N2C(C(=O)O)=C(SCCNC(=O)CCNC(=O)[C@H](O)C(C)(C)CO)C[C@H]12

The same reaction in each source database:
- KEGG: OA-6129 A + 2-Oxoglutarate + Oxygen <=> OA-6129 B2 + Succinate + CO2
- ModelSEED: O2 + 2-Oxoglutarate + OA-6129 A = CO2 + Succinate + OA-6129 B2

Names: OA-6129-A,2-oxoglutarate:oxygen oxidoreductase (8-hydroxylating)
EC numbers: 1.14.20.-
Source identifiers: KEGG R10735, ModelSEED rxn40466
MetaNetX MNXR114053
